Ortholog: Mimiviridae DNA-directed RNA polymerase subunit 5
KEGG ortholog K26664

Functional classification
- KEGG Orthology (KO) > Not Included in Pathway or Brite > Unclassified: genetic information processing > Viral proteins
